POLR3C: innate immunity interactions
Curated in InnateDB. Organism: Homo sapiens.

Complex of 13 interactors (physical association). tandem affinity purification, kidney cell line, PMID 19631370